Glycan: (Gal)1 (LRha)1 (PP-Und)1
KEGG glycan G13156

Properties:
- Mass: 308.3 (PP-Und)
- Composition: (Gal)1 (LRha)1 (PP-Und)1

Reactions:
- dTDP-L-rhamnose + alpha-D-Galactosyl-diphospho-ditrans,octacis-undecaprenol <=> dTDP + G13156 (R12739, EC 2.4.1.377)
- GDP-D-mannose + G13156 <=> GDP + G13158 (R12740, EC 2.4.1.378)
- GDP-D-mannose + G13156 <=> GDP + G13162 (R12745, EC 2.4.1.383)
